MNXR196903: reaction in the MetaNetX namespace

Reaction: 3,5-dimethylorsellinate + a reduced flavin + O2 = 4,6-dihydroxy-2-(hydroxymethyl)-3,5-dimethylbenzoate + an oxidized flavin + H2O
Not balanced or not checked.
Compounds:
- 3,5-dimethylorsellinate (MNXM147761; chebi:131856), C10H11O4, charge -1, SMILES CC1=C(O)C(C)=C(O)C(C(=O)[O-])=C1C
- a reduced flavin (MNXM728238; chebi:62787), C12H11N4O2*, charge 0, SMILES [*]N1C2=CC(C)=C(C)C=C2NC2=C1NC(=O)NC2=O
- O2 (MNXM735438; chebi:15379), O2, charge 0, SMILES O=O
- 4,6-dihydroxy-2-(hydroxymethyl)-3,5-dimethylbenzoate (MNXM147808; chebi:232429), C10H11O5, charge -1, SMILES CC1=C(O)C(C)=C(O)C(C(=O)[O-])=C1CO
- an oxidized flavin (MNXM729100; chebi:60531), C12H8N4O2*, charge -1, SMILES [*]N1C2=CC(C)=C(C)C=C2N=C2C(=O)[N-]C(=O)N=C21
- H2O (WATER; mnx:WATER), H2O, charge 0, SMILES [H]O[H]
EC numbers: 1.14.14

The same reaction in each source database:
- MetaCyc RXN-16073: 3,5-dimethylorsellinate + dioxygen + a reduced [NADPH-hemoprotein reductase] => 4,6-dihydroxy-2-(hydroxymethyl)-3,5-dimethylbenzoate + H2O + an oxidized [NADPH-hemoprotein reductase]
